Adenylate cyclase type 1 (gene ADCY1, UniProt P19754, BMDBP00442)

Organism: Bos taurus
Type: enzyme
EC: 4.6.1.1
General function: Signal transduction mechanisms
Specific function: Catalyzes the formation of the signaling molecule cAMP in response to G-protein signaling (PubMed:2472670, PubMed:2022671. PubMed:19029295). Mediates responses to increased cellular Ca(2+)/calmodulin levels (PubMed:2022671, PubMed:19029295). May be involved in regulatory processes in the central nervous system. May play a role in memory and learning. Plays a role in the regulation of the circadian rhythm of daytime contrast sensitivity probably by modulating the rhythmic synthesis of cyclic AMP in the retina (By similarity).

Reactions
Adenosine triphosphate => Cyclic AMP + Pyrophosphate

Pathways
GnRH Signaling Pathway (SMP0120925)

Associated metabolites
Pyrophosphate; Magnesium